SynGO synapse annotation of Grik2
Organism: Mus musculus
Type: Gene Ontology causal activity model
Rationale: Kainate receptor subunit Glur6 (=GRIK2) 22/11/2017 Pim Fig.1: "GluR7-Containing Presynaptic KARs Facilitate MF Short-Term Synaptic Plasticity" PPF is significantly reduced in GluR7-/- mice. PPF is a presynaptic phenomenon. Fig.2: "Long-Term Potentiation (LTP) Is Impaired in GluR7-/- Mice" Fig.3: "Subcellular localization and association of GluR6 and GluR7 subunits" Fig.4: "Properties of recombinant and native GluR7-containing KARs" - Based on integration of in vivo, PPI and heterologous expression data, the authors conclude that presynaptic modulation of SV release is mediated by GluR6/Glur7 heteromers. - The GluR6 KO animal has been demonstrated to display both pre and postsynaptic defects which overlaps with the conclusion of the primary paper of this ticket.. Experimental description: "Experiments were performed on parasaggital hippocampal slices from 14- to 21-day-old WT and GluR7-/- mice by using standard techniques (45)."

Annotated activities:
1. ligand-gated monoatomic ion channel activity involved in regulation of presynaptic membrane potential, enabled by Grik2 [PMID 17620617]
   occurs in: glutamatergic synapse (part of hippocampal formation) [PMID 17620617]

Gene products: Grik2